An enzyme

The enzyme described above: Transferred to 1.4.9.2
EC 1.4.99.4
Class: Oxidoreductases > Acting on the CH-NH2 group of donors > With unknown physiological acceptors

[Comment]
Transferred entry: aralkylamine dehydrogenase. Now EC 1.4.9.2, aralkylamine dehydrogenase (azurin)

[History]
EC 1.4.99.4 created 1986, deleted 2011
